FGF19: pathway-derived functional interactions
Reactome functional interaction network. Organism: Homo sapiens.

FGF19 acts on [activation, catalysis] HRAS, KRAS, NRAS.
FGF19 acts on [catalysis, same complex, shared input] RPS27A, UBA52, UBB, UBC.
FGF19 acts on and is acted on by [catalysis, same complex, shared input] FGFR4, FRS2, KLB.
FGF19 acts on and is acted on by [catalysis, shared input] FGF1, FGF16, FGF17, FGF18, FGF2, FGF20, FGF23, FGF4, FGF6, FGF8, FGF9.
FGF19 is acted on by [activation] IL1RAP, IL1RL1, IL33, IRAK1, IRAK4, MYD88, TRAF6.
FGF19 is acted on by [catalysis] MAPK1, MAPK3.
FGF19 is functionally linked, without direction, to [same complex, shared input] CBL, FRS3, GAB1, GRB2, PIK3CA, PIK3R1, PLCG1, PTPN11, SHC1, SOS1.
FGF19 is functionally linked, without direction, to [same complex] PIK3CB, PIK3R2.